Pathway: L-rhamnose degradation
Organism: Salmonella paratyphi A (strain AKU_12601)

Class: Carbohydrate degradation

Sub-pathway: glycerone phosphate from L-rhamnose
Step 1 of 3: L-rhamnose isomerase, gene rhaA (SSPA3617), UniProt B5BJG6, EC 5.3.1.14
  L-rhamnopyranose = L-rhamnulose [RHEA:23160]
  Cofactors: Mn(2+)
  Location: Cytoplasm
  Function: Catalyzes the interconversion of L-rhamnose and L-rhamnulose.
  Evidence for the pathway: by sequence model
Step 2 of 3: Rhamnulokinase, gene rhaB (SSPA3618), UniProt B5BJG7, EC 2.7.1.5
  L-rhamnulose + ATP = L-rhamnulose 1-phosphate + ADP + H(+) [RHEA:20117]
  Cofactors: Mg(2+)
  Evidence for the pathway: by sequence model
Step 3 of 3: Rhamnulose-1-phosphate aldolase, gene rhaD (SSPA3616), UniProt B5BJG5, EC 4.1.2.19
  L-rhamnulose 1-phosphate = (S)-lactaldehyde + dihydroxyacetone phosphate [RHEA:19689]
  Cofactors: Zn(2+)
  Location: Cytoplasm
  Evidence for the pathway: by sequence model
